ZBTB46 (zinc finger and BTB domain containing 46)
Homo sapiens, CollecTRI2

Regulator class: DNA-binding transcription factor
Content: signed links from curated resources and from text mining of abstracts (ExTRI2); counts in brackets are statements of an increase or a decrease

Activated targets (8):
- BATF3 (basic leucine zipper ATF-like transcription factor 3): ExTRI2; PMID 27264183
- HBEGF (heparin binding EGF like growth factor): ExTRI2; PMID 27073171
- IRF4 (interferon regulatory factor 4): ExTRI2; PMID 27264183
- LIF (LIF interleukin 6 family cytokine): ExTRI2, SIGNOR (4 up, 0 down); PMID 30962287
- NGF (nerve growth factor): ExTRI2; PMID 33398073
- PCK1 (phosphoenolpyruvate carboxykinase 1): ExTRI2, SIGNOR (2 up, 0 down); PMID 30962287, 34815524
- PTGS1 (prostaglandin-endoperoxide synthase 1): ExTRI2, SIGNOR (4 up, 0 down); PMID 30312731
- SATB1 (SATB homeobox 1): ExTRI2; PMID 26876172

Repressed targets (2):
- CDKN1A (cyclin dependent kinase inhibitor 1A): ExTRI2; PMID 29884909
- IRF8 (interferon regulatory factor 8): ExTRI2; PMID 34058047

Targets with no sign in the literature, given a positive sign by the database's default rules (4):
- ZFP36 (ZFP36 zinc finger CCCH-type): ExTRI2; PMID 30541881
- NR4A1 (nuclear receptor subfamily 4 group A member 1): ExTRI2; PMID 30541881
- SNAI1 (snail family transcriptional repressor 1): ExTRI2; PMID 28692046
- CD74 (CD74 molecule): ExTRI2; PMID 30541881
